# CAZyme families acting on beta-fucosides

Family to substrate map curated by dbCAN from CAZy.

GH1: beta-D-fucosidase (EC 3.2.1.38)
GH30: beta-fucosidase (EC 3.2.1.38)
GH95: alpha-1,2-L-fucosidase (EC 3.2.1.63); acts on alpha1,2-L-fucosidase sugar
GH3: b-fucosidase (EC 3.2.1.38)